chromium (III) bidentate guanosine 5'-(beta,gamma-imido)triphosphate
organism not stated, Comparative Toxicogenomics Database, MeSH C058935

Chromium (III) bidentate guanosine 5'-(beta,gamma-imido)triphosphate binds to protein:
- GNAT1 (PMID 2852956)
